MBD1
Type: protein
Organism: Homo sapiens
Identifier: Q9UIS9
Protein name: Methyl-CpG-binding domain protein 1

Targets:
1. MBD1 represses the expression of ALOX5 by transcriptional regulation (indirect). PMID 19781662
2. MBD1 represses the expression of MGMT by transcriptional regulation (indirect). PMID 15657354